Sulfatase-1downregulates mesothelin and leads to reduction in lymphatic metastasis
Overexpression of sulfatase-1 in murine hepatocarcinoma Hca-F cell line downregulates mesothelin and leads to reduction in lymphatic metastasis, both in vitro and in vivo. Salma Mahmoud, et al. Oncotarget. 2016 Nov 15;7(46):75052-75063. PMC5342722, F7

Desulfation action of sulfatase-1 on heparin sulfate proteoglycan (HSPG) leads to the inhibition of formation of HSPG-Wnt1 complex. This action will inhibits the secretion of Mesothelin which is induced by Wnt1stimulation. Reduction of Msln secretion leads to inhibition of the signaling pathway involved in cell proliferation, migration, invasion, lymphatics metastasis, and hence promote cell survival.

Text mining of the figure suggests these Homo sapiens genes: WNT1, MSLN, STAT3, BAD, BAX, CDK2
